Organism: Bartonella henselae (strain ATCC 49882 / DSM 28221 / CCUG 30454 / Houston 1) (Rochalimaea henselae)

Sub-pathway: CoA from (R)-pantothenate
Step 4 of 5: Phosphopantetheine adenylyltransferase, gene coaD (BH10110), UniProt Q6G304, EC 2.7.7.3
  (R)-4'-phosphopantetheine + ATP + H(+) = 3'-dephospho-CoA + diphosphate [RHEA:19801]
  Cofactors: Mg(2+)
  Location: Cytoplasm
  Function: Reversibly transfers an adenylyl group from ATP to 4'-phosphopantetheine, yielding dephospho-CoA (dPCoA) and pyrophosphate.
  Evidence for the pathway: by sequence model
Step 5 of 5: Dephospho-CoA kinase, gene coaE (BH00040), UniProt Q6G5A8, EC 2.7.1.24
  3'-dephospho-CoA + ATP = ADP + CoA + H(+) [RHEA:18245]
  Location: Cytoplasm
  Function: Catalyzes the phosphorylation of the 3'-hydroxyl group of dephosphocoenzyme A to form coenzyme A.
  Evidence for the pathway: by sequence model

Pathway: coenzyme A biosynthesis (cofactor biosynthesis) in Bartonella henselae (strain ATCC 49882 / DSM 28221 / CCUG 30454 / Houston 1) (Rochalimaea henselae).
